Utilization of glutathione as a sulphur source (SEED subsystem)

Functional roles, each with the reactions it catalyses.

Gamma-glutamyltranspeptidase (EC 2.3.2.2)
  H2O + GSH <=> L-Glutamate + Cys-Gly (rxn00350)
  L-Glutamate + L-3-Cyanoalanine <=> H2O + gamma-Glutamyl-beta-cyanoalanine (rxn02791)
  L-Glutamate + H+ + L-3-Cyanoalanine <=> H2O + CO2 + gamma-Glutamyl-3-aminopropiononitrile (rxn02792)

Class: Sulfur Metabolism > Organic sulfur assimilation